Pathway figure: The Role of DNA Double Strand Break and the NHEJ Signaling Pathway in Transcription of Inducible Genes
Paper: Creative damage unleashes transcription . Stuart K. Calderwood. Cell Cycle. 2016;15(8):1021-1022. PMC4889298, F1
Candidate Homo sapiens genes, from OCR of the figure and alias matching: TF, PARP1, KIFAP3, PRKDC

Caption: The Role of DNA Double Strand Break and the NHEJ Signaling Pathway in Transcription of Inducible Genes. We depict recruitment to gene promoters, by a transcription factor dimer, of a complex containing NHEJ proteins including DNA-PK, as well as Topoisomerase IIβ and PARP1. Following generation of a DSB in the promoter by Topoisomerase IIβ, DNA repair pathways are triggered, resulting in the activation of DNA-PK that phosphorylates substrates such as H2AX and Kap1/TRIM28 throughout the transcribing gene, permitting RNA elongation by Pol II.
